# C1x-C2x:*-*:C2y+C8y-C2y+C8y; C1z-C1z:C2y+*-*+O7x:C1z+C5a+N1x-C1z+C1z+N1x; C1z-C8y:C1a-*:C1b+C2y+C2y-C1b+C8y+C8y; C2y-C1y:*-*:C1b+C1z+C2y-C1b+C1z+C2y; C2y-C8y:C1z+*-*+C1z:C2y+N2x-C8y+N4x; C5a-C1z:*-C8y:C1a+C1z+O5a-C1a+C1z+O1a; N2x-N4x:*-*:C2y+C2y-C8y+C8y; O6a-O7x:*-C1z:C6a-C7x
KEGG reaction class RC01293 (atom-type changes at the reaction centre, the different atoms and the matched atoms)

Substrate-product pairs:
* Precorrin 3B / Precorrin 4

Reactions:
* S-Adenosyl-L-methionine + Precorrin 3B <=> S-Adenosyl-L-homocysteine + Precorrin 4 (R05180)

Pathways:
* Porphyrin metabolism (rn00860)
* Metabolic pathways (rn01100)
* Biosynthesis of cofactors (rn01240)

Orthologs:
* precorrin-3B C17-methyltransferase / cobalt-factor III methyltransferase [EC:2.1.1.131 2.1.1.272] (K05934)
* precorrin-2 C20-methyltransferase / precorrin-3B C17-methyltransferase [EC:2.1.1.130 2.1.1.131] (K13540)
* cobalt-precorrin 5A hydrolase / cobalt-factor III methyltransferase / precorrin-3B C17-methyltransferase [EC:3.7.1.12 2.1.1.272 2.1.1.131] (K13541)
